Protein: ctxB
Species: Dictyostelium discoideum
Database: Gene Ontology annotations (dictyBase)
Regulator gene: DDB_G0276893, cortexillin II

Targets (2):
- erkB (Q54QB1), ERK subfamily protein kinase: target of protein kinase regulator activity, genetic interaction, PMID 22114350
- pkgB (P28178), SGK family protein kinase: target of protein kinase regulator activity, genetic interaction, PMID 22114350
